# sigA regulon (part 1 of 3)

Organism: Bacillus subtilis 168
Source: SubtiWiki

RNA polymerase major sigma factor SigA

Activated targets (1141):
- mbl (BSU_36410), [a protein]-like protein: sigma factor
- scoC (BSU_09990), transcriptional repressor (MarR family): sigma factor
Operon pucJ-pucK-pucL-pucM
  - pucJ (BSU_32430), uric acid permease: sigma factor
  - pucK (BSU_32440), uric acid permease: sigma factor
  - pucL (BSU_32450), uricase: sigma factor
  - pucM (BSU_32460), uricase: sigma factor
- guaD (BSU_13170), guanine deaminase: sigma factor
- rpmH (BSU_41060), ribosomal protein L34 (bL34): sigma factor
- helD (BSU_33450), ATP-dependent transcription recycling factor: sigma factor
- S612 (new_1780399_1780532), independent transcript: sigma factor
Operon spoIIGA-sigE-sigG
  - spoIIGA (BSU_15310), Pro-SigE protease: sigma factor
  - sigE (BSU_15320), RNA polymerase sporulation mother cell-specific (early) sigma factor SigE: sigma factor
  - sigG (BSU_15330), RNA polymerase sporulation forespore-specific (late) sigma factor SigG: sigma factor
Operon yfkJ-yfkI-yfkH
  - yfkJ (BSU_07880), protein tyrosine phosphatase: sigma factor
  - yfkI (BSU_07890), unknown: sigma factor
  - yfkH (BSU_07900), unknown: sigma factor
Operon gntR-gntK-gntP-gntZ
  - gntR (BSU_40050), transcriptional repressor of the gluconate operon: sigma factor
  - gntK (BSU_40060), gluconokinase: sigma factor
  - gntP (BSU_40070), gluconate permease: sigma factor
  - gntZ (BSU_40080), 6-phosphogluconate dehydrogenase: sigma factor
Operon ansA-ansB
  - ansA (BSU_23580), L-asparaginase: sigma factor
  - ansB (BSU_23570), L-aspartase: sigma factor
- comK (BSU_10420), competence transcription factor (CTF): sigma factor
Operon menE-menC
  - menE (BSU_30790), o-succinylbenzoate-CoA ligase: sigma factor
  - menC (BSU_30780), O-succinylbenzoate synthase: sigma factor
Operon ylxF-fliK-flgD-flgE-swrD-fliL-fliM-fliY-cheY-fliO-fliP-fliQ-fliR-flhB-flhA-flhF-flhG-cheB-cheA-cheW-cheC-cheD-sigD-swrB
  - ylxF (BSU_16260), unknown: sigma factor
  - fliK (BSU_16270), flagellar hook-length control: sigma factor
  - flgD (BSU_16280), flagellar hook cap: sigma factor
  - flgE (BSU_16290), flagellar hook protein: sigma factor
  - swrD (BSU_16299), swarming protein: sigma factor
  - fliL (BSU_16300), flagellar protein required for flagellar formation, membrane protein: sigma factor
  - fliM (BSU_16310), flagellar C ring protein: sigma factor
  - fliY (BSU_16320), flagellar C ring protein: sigma factor
  - cheY (BSU_16330), two-component response regulator: sigma factor
  - fliO (BSU_16340), part of the type III CORE export apparatus: sigma factor
  - fliP (BSU_16350), part of the type III CORE export apparatus: sigma factor
  - fliQ (BSU_16360), part of the type III CORE export apparatus: sigma factor
  - fliR (BSU_16370), part of the type III CORE export apparatus: sigma factor
  - flhB (BSU_16380), part of the type III CORE export apparatus: sigma factor
  - flhA (BSU_16390), part of the type III CORE export apparatus: sigma factor
  - flhF (BSU_16400), signal recognition particle-like GTPase: sigma factor
  - flhG (BSU_16410), GTPase activating protein: sigma factor
  - cheB (BSU_16420), MCP-glutamate methylesterase / two-component response regulator-like: sigma factor
  - cheA (BSU_16430), two-component sensor kinase: sigma factor
  - cheW (BSU_16440), CheA modulator: sigma factor
  - cheC (BSU_16450), CheY-P phosphatase: sigma factor
  - cheD (BSU_16460), protein deaminase, CheC activity modulator: sigma factor
  - sigD (BSU_16470), RNA polymerase sigma factor SigD: sigma factor
  - swrB (BSU_16480), unknown: sigma factor
Operon mhqO-mhqP
  - mhqO (BSU_05490), hydroquinone-specific dioxygenase: sigma factor
  - mhqP (BSU_05500), unknown: sigma factor
Operon ribD-ribE-ribA-ribH-ribT
  - ribD (BSU_23280), 5-amino-6-(5-phosphoribosylamino)uracil reductase: sigma factor
  - ribE (BSU_23270), riboflavin synthase (alpha subunit): sigma factor
  - ribA (BSU_23260), GTP cyclohydrolase II/ 3,4-dihydroxy-2-butanone 4-phosphate synthase: sigma factor
  - ribH (BSU_23250), riboflavin synthase (beta subunit): sigma factor
  - ribT (BSU_23240), RibH acetyltransferase: sigma factor
Operon yosX-yotB-yotC-yotD-yotE-yotF-yotG-yotH-yotI-yotJ-yotK-yotM-sprB
  - yosX (BSU_19970), unknown: sigma factor
  - yotB (BSU_19940), unknown: sigma factor
  - yotC (BSU_19930), unknown: sigma factor
  - yotD (BSU_19920), unknown: sigma factor
  - yotE (BSU_19910), unknown: sigma factor
  - yotF (BSU_19900), unknown: sigma factor
  - yotG (BSU_19890), unknown: sigma factor
  - yotH (BSU_19880), unknown: sigma factor
  - yotI (BSU_19870), unknown: sigma factor
  - yotJ (BSU_19860), unknown: sigma factor
  - yotK (BSU_19850), unknown: sigma factor
  - yotM (BSU_19830), unknown: sigma factor
  - sprB (BSU_19820), recombination directionality factor for the excision of the SP-beta prophage: sigma factor
- gltC (BSU_18460), transcriptional regulator (LysR family): sigma factor
- spo0E (BSU_13640), Spo0A-P phosphatase: sigma factor
- putP (BSU_03220), high affinity proline permease: sigma factor
- rnjB (BSU_16780), RNase J2: sigma factor
Operon efeU-efeO-efeB
  - efeU (BSU_38280), elemental iron uptake system (permease): sigma factor
  - efeO (BSU_38270), elemental iron uptake system (binding protein): sigma factor
  - efeB (BSU_38260), heme peroxidase in elemental iron uptake: sigma factor
- spo0A (BSU_24220), phosphorelay response regulator: sigma factor
Operon pyrR-pyrP-pyrB-pyrC-pyrAA-pyrAB-pyrK-pyrD-pyrF-pyrE
  - pyrR (BSU_15470), transcriptional termination protein with minor uracil phosphoribosyltransferase activity: sigma factor
  - pyrP (BSU_15480), uracil permease: sigma factor
  - pyrB (BSU_15490), aspartate carbamoyltransferase: sigma factor
  - pyrC (BSU_15500), dihydroorotase: sigma factor
  - pyrAA (BSU_15510), carbamoyl-phosphate synthetase (glutaminase subunit): sigma factor
  - pyrAB (BSU_15520), carbamoyl-P synthetase (catalytic subunit): sigma factor
  - pyrK (BSU_15530), dihydroorotic acid dehydrogenase (electron transfer subunit): sigma factor
  - pyrD (BSU_15540), dihydroorotic acid dehydrogenase (catalytic subunit): sigma factor
  - pyrF (BSU_15550), orotidine-5-phosphate decarboxylase: sigma factor
  - pyrE (BSU_15560), orotate phosphoribosyltransferase: sigma factor
Operon hutP-hutH-hutU-hutI-hutG-hutM
  - hutP (BSU_39340), transcriptional antiterminator: sigma factor
  - hutH (BSU_39350), histidase: sigma factor
  - hutU (BSU_39360), urocanase: sigma factor
  - hutI (BSU_39370), imidazolone-5-propionate hydrolase: sigma factor
  - hutG (BSU_39380), formiminoglutamate hydrolase: sigma factor
  - hutM (BSU_39390), histidine permease: sigma factor
Operon tilS-hprT-ftsH
  - tilS (BSU_00670), tRNAIle-lysidine synthetase: sigma factor
  - hprT (BSU_00680), hypoxanthine phosphoribosyltransferase: sigma factor
  - ftsH (BSU_00690), ATP-dependent metalloprotease: sigma factor
Operon ylxM-ffh-rpsP-khpA
  - ylxM (BSU_15970), putative signal recognition particle (SRP) component: sigma factor
  - ffh (BSU_15980), signal recognition particle (SRP) component: sigma factor
  - rpsP (BSU_15990), ribosomal protein S16 (bS16): sigma factor
  - khpA (BSU_16000), putative RNA chaperone: sigma factor
Operon chrS-ywrB-ywrA
  - chrS (BSU_36110), transcriptional repressor (Lrp family): sigma factor
  - ywrB (BSU_36120), chromate exporter: sigma factor
  - ywrA (BSU_36130), chromate exporter: sigma factor
- rpsD (BSU_29660), ribosomal protein S4 (uS4): sigma factor
Operon nadB-nadC-nadA
  - nadB (BSU_27870), L-aspartate oxidase: sigma factor
  - nadC (BSU_27860), nicotinate-nucleotide diphosphorylase (carboxylating): sigma factor
  - nadA (BSU_27850), quinolinate synthetase: sigma factor
Operon ywoB-ywoC-ywoD
  - ywoB (BSU_36500), unknown: sigma factor
  - ywoC (BSU_36490), unknown: sigma factor
  - ywoD (BSU_36480), unknown: sigma factor
- antE (BSU_25220), unknown: sigma factor
- acpA (BSU_15920), acyl carrier protein: sigma factor
- recA (BSU_16940), multifunctional protein involved in homologous recombination and DNA repair (LexA-autocleavage): sigma factor
Operon comFA-comFB-comFC-yvyF-flgM-flgN-flgK-flgL-yviE-fliW-csrA
  - comFA (BSU_35470), ATP-binding protein: sigma factor
  - comFB (BSU_35460), negative effector of motility: sigma factor
  - comFC (BSU_35450), ssDNA-binding protein: sigma factor
  - yvyF (BSU_35440), unknown: sigma factor
  - flgM (BSU_35430), anti-SigD: sigma factor
  - flgN (BSU_35420), flagellar filament assembly protein: sigma factor
  - flgK (BSU_35410), flagellar hook-filament junction proteins: sigma factor
  - flgL (BSU_35400), flagellar hook-filament junction proteins: sigma factor
  - yviE (BSU_35390), unknown: sigma factor
  - fliW (BSU_35380), flagellar assembly factor, CsrA antagonist: sigma factor
  - csrA (BSU_35370), RNA chaperone, motility regulator: sigma factor
Operon yczL-zagA
  - yczL (BSU_03359), unknown: sigma factor
  - zagA (BSU_03360), ZTP activated GTPase A: sigma factor
Operon scmK-snaB-yxeM-yxeN-yxeO-sndB-yxeQ
  - scmK, N-acetyl-S-(2-succino)-L-cysteine oxygenase: sigma factor
  - snaB (BSU_39510), S-(2-succino)-L-cysteine N-acetyltransferase: sigma factor
  - yxeM (BSU_39500), putative S-(2-succino)cysteine ABC transporter (binding protein): sigma factor
  - yxeN (BSU_39490), putative S-(2-succino)cysteine ABC transporter (permease): sigma factor
  - yxeO (BSU_39480), putative S-(2-succino)cysteine ABC transporter (ATP-binding protein): sigma factor
  - sndB (BSU_39470), N-acetylcysteine deacetylase: sigma factor
  - yxeQ (BSU_39460), cis-aconitate decarboxylase: sigma factor
Operon mleN-mleA
  - mleN (BSU_23560), malate-H+/Na+-lactate antiporter: sigma factor
  - mleA (BSU_23550), NAD+-dependent malate dehydrogenase: sigma factor
Operon capB-capC-capA-capE
  - capB (BSU_35900), poly-gamma-glutamate synthetase: sigma factor
  - capC (BSU_35890), unknown: sigma factor
  - capA (BSU_35880), gamma-polyglutamate transporter: sigma factor
  - capE (BSU_35870), unknown: sigma factor
Operon gamA-gamP
  - gamA (BSU_02360), glucosamine-6-phosphate deaminase: sigma factor
  - gamP (BSU_02350), glucosamine-specific PTS, EIICBA: sigma factor
- surA (BSU_misc_RNA_72), annotated in RefSeq: sigma factor
- mtnE (BSU_13580), glutamine transaminase: sigma factor
- purA (BSU_40420), adenylosuccinate synthetase: sigma factor
Operon folEB-yciB-yczL-zagA
  - folEB (BSU_03340), zinc-independent GTP cyclohydrolase IB: sigma factor
  - yciB (BSU_03350), putative L,D-transpeptidase: sigma factor
Operon ctsR-mcsA-mcsB-clpC-radA-disA
  - ctsR (BSU_00830), transcription repressor: sigma factor
  - mcsA (BSU_00840), activator of McsB kinase activity: sigma factor
  - mcsB (BSU_00850), protein arginine kinase: sigma factor
  - clpC (BSU_00860), AAA unfoldase, ATPase subunit of the ClpC-ClpP protease: sigma factor
  - radA (BSU_00870), branch migration transferase, 6-O-methylguanine-DNA methyltransferase: sigma factor
  - disA (BSU_00880), DNA integrity scanning protein, has diadenylate cyclase activity: sigma factor
Operon hemA-hemX-hemC-hemD-hemB-hemL
  - hemA (BSU_28170), glutamyl-tRNA reductase: sigma factor
  - hemX (BSU_28160), regulatory protein, protease?: sigma factor
  - hemC (BSU_28150), hydroxymethylbilane synthase: sigma factor
  - hemD (BSU_28140), uroporphyrinogen-III synthase: sigma factor
  - hemB (BSU_28130), porphobilinogen synthase: sigma factor
  - hemL (BSU_28120), glutamate-1-semialdehyde aminotransferase: sigma factor
Operon glnR-glnA
  - glnR (BSU_17450), transcription repressor (MerR family): sigma factor
  - glnA (BSU_17460), glutamine synthetase, trigger enzyme: sigma factor
- phoA (BSU_09410), alkaline phosphatase A: sigma factor
Operon comGA-comGB-comGC-comGD-comGE-comGF-comGG-spoIIIL
  - comGA (BSU_24730), traffic ATPase: sigma factor
  - comGB (BSU_24720), DNA transport machinery: sigma factor
  - comGC (BSU_24710), major pilin: sigma factor
  - comGD (BSU_24700), minor pseudopilin: sigma factor
  - comGE (BSU_24690), minor pseudopilin: sigma factor
  - comGF (BSU_24680), DNA transport machinery: sigma factor
  - comGG (BSU_24670), minor pseudopilin: sigma factor
  - spoIIIL (BSU_24660), forespore factor for efficient signalling of SigK activation in the mother cell: sigma factor
Operon degS-degU
  - degS (BSU_35500), two-component sensor kinase: sigma factor
  - degU (BSU_35490), two-component response regulator: sigma factor
- gtaB (BSU_35670), UTP-glucose-1-phosphate uridylyltransferase: sigma factor
Operon S477-ykoP
  - S477 (new_1399409_1400187), 5'UTR of ykoP: sigma factor
  - ykoP (BSU_13360), unknown: sigma factor
Operon murG-murB-divIB-ylxW-ylxX-sbp
  - murG (BSU_15220), UDP-N-acetylglucosamine-N-acetylmuramyl-(pentapeptide)pyrophosphoryl-undecaprenol N-acetylglucosamine transferase: sigma factor
  - murB (BSU_15230), UDP-N-acetylenolpyruvoylglucosamine reductase: sigma factor
  - divIB (BSU_15240), cell-division protein, member of the divisome: sigma factor
  - ylxW (BSU_15250), unknown: sigma factor
  - ylxX (BSU_15260), unknown: sigma factor
  - sbp (BSU_15270), unknown: sigma factor
Operon nupN-nupO-nupP-nupQ
  - nupN (BSU_31540), lipoprotein, part of guanosine transporter: sigma factor
  - nupO (BSU_31550), ABC transporter for guanosine: sigma factor
  - nupP (BSU_31560), ABC transporter for guanosine: sigma factor
  - nupQ (BSU_31570), ABC transporter for guanosine: sigma factor
- fbp (BSU_40190), fructose-1,6-bisphosphatase: sigma factor
Operon swrAA/2-minJ
  - swrAA/2 (BSU_35239), swarming motility protein: sigma factor
  - minJ (BSU_35220), topological determinant of cell division: sigma factor
- hbs (BSU_22790), non-specific DNA-binding protein Hbsu: sigma factor
- gabD (BSU_03910), succinate-semialdehyde dehydrogenase (NADP): sigma factor
Operon manP-manA-yjdF
  - manP (BSU_12010), mannose-specific PTS, EIIBCA: sigma factor
  - manA (BSU_12020), mannose-6-phosphate isomerase: sigma factor
  - yjdF (BSU_12030), unknown: sigma factor
Operon opuBA-opuBB-opuBC-opuBD
  - opuBA (BSU_33730), choline and arsenocholine ABC transporter (ATP-binding protein): sigma factor
  - opuBB (BSU_33720), choline and arsenocholine ABC transporter (membrane protein): sigma factor
  - opuBC (BSU_33710), choline and arsenocholine ABC transporter (binding protein): sigma factor
  - opuBD (BSU_33700), choline and arsenocholine ABC transporter (membrane protein): sigma factor
Operon hrcA-grpE-dnaK-dnaJ-yqeT-yqeU-yqeV
  - hrcA (BSU_25490), transcriptional repressor: sigma factor
  - grpE (BSU_25480), heat-shock protein: sigma factor
  - dnaK (BSU_25470), class I heat-shock protein (molecular chaperone): sigma factor
  - dnaJ (BSU_25460), heat-shock protein (activation of DnaK): sigma factor
  - yqeT (BSU_25450), unknown: sigma factor
  - yqeU (BSU_25440), ribosomal RNA small subunit methyltransferase E: sigma factor
  - yqeV (BSU_25430), tRNA methylthiotransferase: sigma factor
- arrA, antisense RNA repressor of [a gene]: sigma factor
Operon opuAA-opuAB-opuAC
  - opuAA (BSU_02980), glycine betaine and arsenobetaine ABC transporter (ATP-binding protein): sigma factor
  - opuAB (BSU_02990), glycine betaine and arsenobetaine ABC transporter (permease): sigma factor
  - opuAC (BSU_03000), glycine betaine and arsenobetaine ABC transporter (binding protein): sigma factor
Operon rhaEW-rhaR-rhaB-rhaM-rhaA
  - rhaEW (BSU_31220), bifunctional-rhamnulose-phosphate aldolase/L-lactate dehydrogenase: sigma factor
  - rhaR (BSU_31210), transcriptional regulator (DeoR family): sigma factor
  - rhaB (BSU_31200), rhamnulokinase: sigma factor
  - rhaM (BSU_31190), mutarotase: sigma factor
  - rhaA (BSU_31180), L-rhamnose isomerase: sigma factor
Operon ldh-lctP
  - ldh (BSU_03050), L-lactate dehydrogenase: sigma factor
  - lctP (BSU_03060), L-lactate permease: sigma factor
- trpP (BSU_10010), S protein of tryptophan ECF transporter: sigma factor
Operon frlB-frlO-frlN-frlM-frlD-frlP
  - frlB (BSU_32610), fructoselysine-6-P-glycosidase: sigma factor
  - frlO (BSU_32600), fructosevaline ABC transporter (binding protein): sigma factor
  - frlN (BSU_32590), fructosevaline ABC transporter (permease): sigma factor
  - frlM (BSU_32580), fructosevaline ABC transporter (permease): sigma factor
  - frlD (BSU_32570), fructosamine kinase: sigma factor
  - frlP (BSU_32550), fructosevaline ABC transporter (ATP-binding protein): sigma factor
- bglS (BSU_39070), endo-beta-1,3-1,4 glucanase: sigma factor
- phrH (BSU_06839), secreted regulator of the activity of phosphatase RapH: sigma factor
Operon ytfP-opuD
  - ytfP (BSU_30060), unknown: sigma factor
  - opuD (BSU_30070), glycine betaine transporter: sigma factor
Operon tkmA-ptkA-ptpZ-ugd
  - tkmA (BSU_36260), modulator of PtkA activity: sigma factor
  - ptkA (BSU_36250), protein tyrosine kinase: sigma factor
  - ptpZ (BSU_36240), phosphotyrosine protein phosphatase, antagonist to PtkA: sigma factor
  - ugd (BSU_36230), UDP-glucose dehydrogenase: sigma factor
Operon defA-fmt-yloM-yloN
  - defA (BSU_15720), formylmethionine deformylase: sigma factor
  - fmt (BSU_15730), methionyl-tRNA formyltransferase: sigma factor
  - yloM (BSU_15740), S-adenosyl-L-methionine-dependent 16S rRNA m5C967 methyltransferase: sigma factor
  - yloN (BSU_15750), tRNA methyltransferase: sigma factor
Operon cggR-gapA-pgk-tpi-pgm-eno
  - cggR (BSU_33950), central glycolytic genes regulator: sigma factor
  - gapA (BSU_33940), glyceraldehyde-3-phosphate dehydrogenase: sigma factor
  - pgk (BSU_33930), phosphoglycerate kinase: sigma factor
  - tpi (BSU_33920), triosephosphate isomerase: sigma factor
  - pgm (BSU_33910), 2,3-bisphosphoglycerate-independent phosphoglycerate mutase: sigma factor
  - eno (BSU_33900), enolase: sigma factor
- ywcE (BSU_38130), holin: sigma factor
Operon rtpA-ycbK
  - rtpA (BSU_02530), anti-TRAP: sigma factor
  - ycbK (BSU_02540), unknown: sigma factor
Operon tapA-sipW-tasA
  - tapA (BSU_24640), primer for TasA oligomerization: sigma factor
  - sipW (BSU_24630), signal peptidase I: sigma factor
  - tasA (BSU_24620), major component of biofilm matrix: sigma factor
- rppH (BSU_30630), 8-oxo-dGTPase (antimutator), RNA pyrophosphohydrolase: sigma factor
Operon ftsW-pycA
  - ftsW (BSU_14850), SEDS family peptidoglycan glycosyltransferase: sigma factor
  - pycA (BSU_14860), pyruvate carboxylase: sigma factor
- tagU (BSU_35650), phosphotransferase, responsible for attachment of anionic polymers to peptidoglycan: sigma factor
- phrE (BSU_25840), phosphatase (RapE) regulator: sigma factor
Operon yutD-yutE-yutF
  - yutD (BSU_32310), unknown: sigma factor
  - yutE (BSU_32300), unknown: sigma factor
  - yutF (BSU_32290), 5'-nucleotidase: sigma factor
- abrB (BSU_00370), transcriptional regulator: sigma factor
Operon ybfK-pssA-petA-psd
  - ybfK (BSU_02260), carboxylesterase NP: sigma factor
  - pssA (BSU_02270), phosphatidylserine synthase: sigma factor
  - petA (BSU_02280), phosphatidylethanolamine transporter: sigma factor
  - psd (BSU_02290), phosphatidylserine decarboxylase: sigma factor
- ackA (BSU_29470), acetate kinase: sigma factor
Operon ntdA-ntdB-ntdC-glcP
  - ntdA (BSU_10550), pyridoxal phosphate-dependent: sigma factor
  - ntdB (BSU_10540), kanosamine-6-phosphate phosphatase: sigma factor
  - ntdC (BSU_10530), NAD-dependent glucose-6-phosphate dehydrogenase: sigma factor
  - glcP (BSU_10520), probable glucose/mannose:H+ symporter: sigma factor
- mneS (BSU_06320), manganese (II) efflux pump: sigma factor
Operon icd-mdh
  - icd (BSU_29130), isocitrate dehydrogenase: sigma factor
  - mdh (BSU_29120), malate dehydrogenase: sigma factor
Operon cssR-cssS
  - cssR (BSU_33010), two-component response regulator (OmpR family): sigma factor
  - cssS (BSU_33020), two-component sensor kinase: sigma factor
Operon nagA-nagB-nagR
  - nagA (BSU_35010), N-acetylglucosamine-6-phosphate deacetylase: sigma factor
  - nagB (BSU_35020), glucosamine-6-phosphate deaminase: sigma factor
  - nagR (BSU_35030), transcriptional regulator (GntR family): sigma factor
- pbpF (BSU_10110), forespore-specific penicillin-binding protein 2C: sigma factor
- ccpC (BSU_14140), transcriptional repressor (LysR family): sigma factor
Operon catD-catE
  - catD (BSU_08230), unknown: sigma factor
  - catE (BSU_08240), catechol 2,3-dioxygenase: sigma factor
Operon gapB-speD
  - gapB (BSU_29020), glyceraldehyde-3-phosphate dehydrogenase 2: sigma factor
  - speD (BSU_29010), S-adenosylmethionine decarboxylase: sigma factor
Operon mtnK-mtnA
  - mtnK (BSU_13560), 5-methylthioribose kinase: sigma factor
  - mtnA (BSU_13550), 5-methylthioribose-1-phosphate isomerase: sigma factor
- spoIIE (BSU_00640), protein serine phosphatase, septum-associated PP2C: sigma factor
Operon maeA-ywkB
  - maeA (BSU_37050), NAD-dependent malate dehydrogenase: sigma factor
  - ywkB (BSU_37040), unknown: sigma factor
Operon yxbB-yxbA-yxnB
  - yxbB (BSU_39890), putative S-adenosyl-L-methionine-dependent methyltransferase: sigma factor
  - yxbA (BSU_39900), putative D-aspartate ligase: sigma factor
  - yxnB (BSU_39910), unknown: sigma factor
Operon pstS-pstC-pstA-pstBA-pstBB
  - pstS (BSU_24990), phosphate ABC transporter (binding protein): sigma factor
  - pstC (BSU_24980), phosphate ABC transporter (permease): sigma factor
  - pstA (BSU_24970), phosphate ABC transporter (permease): sigma factor
  - pstBA (BSU_24960), phosphate ABC transporter (ATP-binding protein): sigma factor
  - pstBB (BSU_24950), phosphate ABC transporter (ATP-binding protein): sigma factor
Operon rapH-phrH
  - rapH (BSU_06830), response regulator aspartate phosphatase: sigma factor
Operon msrA-msrB
  - msrA (BSU_21690), peptide methionine sulfoxide reductase: sigma factor
  - msrB (BSU_21680), peptide methionine sulfoxide reductase: sigma factor
Operon nrdI-nrdE-nrdF-ymaB
  - nrdI (BSU_17370), ribonucleoside-diphosphate reductase: sigma factor
  - nrdE (BSU_17380), ribonucleoside-diphosphate reductase (alpha subunit): sigma factor
  - nrdF (BSU_17390), ribonucleoside-diphosphate reductase (beta subunit): sigma factor
  - ymaB (BSU_17400), unknown: sigma factor
Operon gutB-gutP-fruC
  - gutB (BSU_06150), D-sorbitol dehydrogenase: sigma factor
  - gutP (BSU_06160), glucitol permease: sigma factor
  - fruC (BSU_06170), fructokinase: sigma factor
Operon kinB-kapB
  - kinB (BSU_31450), two-component sensor kinase: sigma factor
  - kapB (BSU_31460), activator of KinB in the initiation of sporulation: sigma factor
- spx (BSU_11500), transcriptional regulator Spx: sigma factor
Operon bacA-bacB-bacC-bacD-bacE-bacF
  - bacA (BSU_37740), anticapsin biosynthesis protein, prephenate decarboxylase: sigma factor
  - bacB (BSU_37730), oxidase: sigma factor
  - bacC (BSU_37720), dihydroanticapsin 7-dehydrogenase: sigma factor
  - bacD (BSU_37710), alanine-anticapsin ligase: sigma factor
  - bacE (BSU_37700), efflux protein for bacilysin excretion: sigma factor
  - bacF (BSU_37690), pyridoxal 5-phosphate-dependent stereospecific aminotransferase: sigma factor
- putR (BSU_03230), transcriptional activator (PucR family): sigma factor
- ylbP (BSU_15100), putative N-acetyltransferase: sigma factor
- sigA (BSU_25200), RNA polymerase major sigma factor SigA: sigma factor
Operon lepA-hemN
  - lepA (BSU_25510), elongation factor 4: sigma factor
  - hemN (BSU_25500), anaerobic coproporphyrinogen III oxidase: sigma factor
Operon parE-parC
  - parE (BSU_18090), subunit of DNA topoisomerase IV: sigma factor
  - parC (BSU_18100), subunit of DNA topoisomerase IV: sigma factor
- ydfK (BSU_05450), unknown: sigma factor
Operon mreB-mreC-mreD-minC-minD
  - mreB (BSU_28030), cell shape-determining protein: sigma factor
  - mreC (BSU_28020), cell shape-determining protein: sigma factor
  - mreD (BSU_28010), cell shape-determining protein: sigma factor
  - minC (BSU_28000), cell-division inhibitor: sigma factor
  - minD (BSU_27990), cell division inhibitor: sigma factor
Operon gabT-gabD
  - gabT (BSU_03900), gamma-aminobutyrate transaminase: sigma factor
- ohrA (BSU_13140), peroxiredoxin: sigma factor
Operon sufC-sufD-sufS-sufU-sufB
  - sufC (BSU_32710), ABC transporter (ATP-binding protein): sigma factor
  - sufD (BSU_32700), FeS scaffold: sigma factor
  - sufS (BSU_32690), cysteine desulfurase: sigma factor
  - sufU (BSU_32680), sulfur shuttle protein: sigma factor
  - sufB (BSU_32670), FeS scaffold: sigma factor
Operon ykzB-ykoL
  - ykzB (BSU_13320), unknown: sigma factor
  - ykoL (BSU_13330), unknown: sigma factor
Operon pdhA-pdhB-pdhC-pdhD
  - pdhA (BSU_14580), pyruvate dehydrogenase (E1 alpha subunit): sigma factor
  - pdhB (BSU_14590), pyruvate dehydrogenase (E1 beta subunit): sigma factor
  - pdhC (BSU_14600), pyruvate dehydrogenase (dihydrolipoamide acetyltransferase E2 subunit): sigma factor
  - pdhD (BSU_14610), dihydrolipoamide dehydrogenase E3 subunit of both pyruvate dehydrogenase and 2-oxoglutarate dehydrogenase complexes: sigma factor
- cysK (BSU_00730), cysteine synthase: sigma factor
- cwlO (BSU_34800), endopeptidase-type autolysin: sigma factor
- fnr (BSU_37310), transcription regulator (Crp family): sigma factor
Operon glpT-glpQ
  - glpT (BSU_02140), glycerol-3-phosphate permease: sigma factor
  - glpQ (BSU_02130), glycerolphosphate diester phosphodiesterase: sigma factor
- azoR2 (BSU_33540), azoreductase: sigma factor
Operon rsbR-rsbS-rsbT-rsbU-rsbV-rsbW-sigB-rsbX
  - rsbR (BSU_04670), activator of RsbT kinase activity, stressosome sensor protein: sigma factor
  - rsbS (BSU_04680), scaffold protein of the stressosome, anti-RsbT: sigma factor
  - rsbT (BSU_04690), PP2C activator, protein serine kinase: sigma factor
  - rsbU (BSU_04700), protein serine phosphatase, environmental PP2C: sigma factor
  - rsbV (BSU_04710), anti-anti-SigB: sigma factor
  - rsbW (BSU_04720), anti-sigma factor, protein serine kinase: sigma factor
  - sigB (BSU_04730), RNA polymerase sigma factor SigB: sigma factor
  - rsbX (BSU_04740), protein serine phosphatase, feedback PP2C: sigma factor
Operon kdgR-kdgK-kdgA-kdgT
  - kdgR (BSU_22120), transcriptional repressor of the pectin utilization operon (LacI family): sigma factor
  - kdgK (BSU_22110), 2-dehydro-3-deoxygluconokinase: sigma factor
  - kdgA (BSU_22100), 2-dehydro-3-deoxy-phosphogluconate aldolase: sigma factor
  - kdgT (BSU_22090), 2-keto-3-deoxygluconate permease: sigma factor
Operon sigM-yhdL-yhdK
  - sigM (BSU_09520), RNA polymerase ECF-type sigma factor SigM: sigma factor
  - yhdL (BSU_09510), anti-SigM protein: sigma factor
  - yhdK (BSU_09500), anti-SigM protein: sigma factor
- ansZ (BSU_02690), L-asparaginase: sigma factor
Operon yjmC-yjmD-uxuA-yjmF-exuT-exuR-uxaB-uxaA
  - yjmC (BSU_12320), unknown: sigma factor
  - yjmD (BSU_12330), galactitol-1-phosphate dehydrogenase: sigma factor
  - uxuA (BSU_12340), D-mannonate hydrolyase: sigma factor
  - yjmF (BSU_12350), unknown: sigma factor
  - exuT (BSU_12360), hexuronate transporter: sigma factor
  - exuR (BSU_12370), transcriptional repressor (LacI family): sigma factor
  - uxaB (BSU_12380), tagaturonate reductase: sigma factor
  - uxaA (BSU_12390), altronate hydrolase: sigma factor
Operon ylxM-ffh-rpsP-khpA-ylqD-rimM-trmD-rplS
  - ylqD (BSU_16010), unknown: sigma factor
  - rimM (BSU_16020), 16S rRNA processing protein, RNase: sigma factor
  - trmD (BSU_16030), tRNA methyltransferase: sigma factor
  - rplS (BSU_16040), ribosomal protein L19 (bL19): sigma factor
- ald (BSU_31930), L-alanine dehydrogenase: sigma factor
- leuS (BSU_30320), leucyl-tRNA synthetase: sigma factor
- citG (BSU_33040), fumarate hydratase: sigma factor
Operon gmuB-gmuA-gmuC-gmuD-gmuR-gmuE-gmuF-gmuG
  - gmuB (BSU_05810), glucomannan-specific lichenan-specific PTS, EIIB component: sigma factor
  - gmuA (BSU_05820), glucomannan-specific lichenan-specific PTS, EIIA component: sigma factor
  - gmuC (BSU_05830), glucomannan-specific lichenan-specific PTS, EIIC component: sigma factor
  - gmuD (BSU_05840), phospho-beta-mannosidase: sigma factor
  - gmuR (BSU_05850), transcriptional repressor (GntR family): sigma factor
  - gmuE (BSU_05860), mannose kinase: sigma factor
  - gmuF (BSU_05870), mannose-6-P-isomerase: sigma factor
  - gmuG (BSU_05880), beta-1,4-mannanase: sigma factor
Operon rapI-phrI
  - rapI (BSU_05010), response regulator aspartate phosphatase: sigma factor
  - phrI (BSU_05020), phosphatase (RapI) regulator: sigma factor

Regulator gene: RNA polymerase major sigma-43 factor (sigma-A)
Function: transcription
Locus: BSU_25200
